Candidate Homo sapiens genes, from OCR of the figure and alias matching: MR1, B2M

Caption: Schematic diagram of MR1 trafficking and presentation. MR1 is synthesized and accumulates in the endoplasmic reticulum (ER) in an unfolded state. In the presence of ligands derived from extracellular bacteria or tumor cells, MR1 binds to exogenous ligands and presents them on to the plasma membrane through the ER and Golgi (black dashed arrow). However, vitamin B metabolites, such as 6-FP, derived from an intracellular infection, utilize an alternative pathway to present the MR1-ligand complex at the cell surface. The MR1-ligand binding complex either passes to the plasma membrane or translocates into endosomes. In a low pH environment, the intracellular ligands are exchanged with exogenous ligands, such as 5-OP-RU or 5-OE-RU, and the MR1-ligand complex then translocates to the plasma membrane to be recognized by the TCR (green dashed arrow). β2M, β2-microglobulin; 6-FP, 6-formylpterin.
Paper: MR1-Restricted T Cells in Cancer Immunotherapy. Pedro Flores-Villanueva, et al. Cancers (Basel). 2020 Aug;12(8):2145. PMC7464881, F2
Pathway figure: MR1 trafficking and presentation
